MNXR113725: reaction in the MetaNetX namespace

Reaction: terpendole E + 3 H(+) + 4 O2 + 4 NADPH = 13-Desoxyterpendole I + formate + 4 NADP(+) + 5 H2O
Mass and charge balanced.
Compounds:
- terpendole E (MNXM1100324; chebi:138863), C28H39NO3, charge 0, SMILES CC(C)(O)[C@@H]1C[C@@H](O)[C@]2(C)[C@H](CC[C@@]3(C)[C@H]2CC[C@H]2CC4=C(NC5=CC=CC=C54)[C@@]23C)O1
- H(+) (MNXM1; mnx:PROTON), H, charge 1, SMILES [H+]
- O2 (MNXM735438; chebi:15379), O2, charge 0, SMILES O=O
- NADPH (MNXM738702; chebi:57783), C21H26N7O17P3, charge -4, SMILES NC(=O)C1=CN([C@@H]2O[C@H](COP(=O)([O-])OP(=O)([O-])OC[C@H]3O[C@@H](N4C=NC5=C4N=CN=C5N)[C@H](OP(=O)([O-])[O-])[C@@H]3O)[C@@H](O)[C@H]2O)C=CC1
- 13-Desoxyterpendole I (MNXM1100325; chebi:181951), C27H35NO4, charge 0, SMILES CC(C)(O)[C@H]1O[C@H]2CC[C@@]3(C)[C@@H](CC[C@H]4CC5=C(NC6=C5C=CC=C6)[C@@]43C)[C@]23O[C@@H]3[C@@H]1O
- formate (MNXM39; chebi:15740), CHO2, charge -1, SMILES [H]C(=O)[O-]
- NADP(+) (MNXM5; chebi:58349), C21H25N7O17P3, charge -3, SMILES NC(=O)C1=CC=C[N+]([C@@H]2O[C@H](COP(=O)([O-])OP(=O)([O-])OC[C@H]3O[C@@H](N4C=NC5=C4N=CN=C5N)[C@H](OP(=O)([O-])[O-])[C@@H]3O)[C@@H](O)[C@H]2O)=C1
- H2O (WATER; mnx:WATER), H2O, charge 0, SMILES [H]O[H]
EC numbers: 1.14.13.-

The same reaction in each source database:
- KEGG R10376: Terpendole E + 4 NADPH + 4 Oxygen + 4 H+ <=> 13-Desoxyterpendole I + Formate + 4 NADP+ + 5 H2O
- ModelSEED rxn40193: 4 NADPH + 4 O2 + 3 H+ + Terpendole E = 5 H2O + 4 NADP + Formate + 13-Desoxyterpendole I
